Relations of Homo sapiens KCNK9 in PhosphoSitePlus, through Pathway Commons

KCNK9 has its phosphorylation controlled by PRKACA [PMID 21357689]; PRKCA [PMID 17374744].
KCNK9 has its state changed by PRKACA [PMID 21357689].